RHEA:44888: 1-O-alkyl-2-acyl-sn-glycero-3-phosphate + H2O = a 1-O-alkyl-sn-glycero-3-phosphate + a fatty acid + H(+)

Left side:
- 1-O-alkyl-2-acyl-sn-glycero-3-phosphate [1-alkyl-2-acyl-sn-glycero-3-phosphate(2−)]: CHEBI:73332; formula C4H5O7PR2, charge -2; SMILES [1*]OC[C@H](COP(=O)([O-])[O-])OC([2*])=O
- H2O [water]: CHEBI:15377; formula H2O, charge 0; SMILES O
Right side:
- a 1-O-alkyl-sn-glycero-3-phosphate [1-alkyl-sn-glycerol 3-phosphate(2−)]: CHEBI:58014; formula C3H6O6PR, charge -2; SMILES [1*]OC[C@@H](O)COP(=O)([O-])[O-]
- a fatty acid [fatty acid anion]: CHEBI:28868; formula CO2R, charge -1; SMILES *C(=O)[O-]
- H(+) [hydron]: CHEBI:15378; formula H, charge 1; SMILES [H+]
Reaction SMILES (left to right): [1*]OC[C@H](COP(=O)([O-])[O-])OC([2*])=O.[H]O[H]>>[1*]OC[C@@H](O)COP(=O)([O-])[O-].*C(=O)[O-].[H+]
Status: approved, chemically balanced.
